# AP1B1
Organism: Homo sapiens
Identifier: Q10567
Protein name: AP-1 complex subunit beta-1

Regulation collected from pathway and interaction resources:
- ATM (Serine-protein kinase ATM) acts on AP1B1 [HINT, HPRD, InnateDB, MPPI, PhosphoPoint, SPIKE; PMID 10608806, 9707615, 18534819]
- BUB1 (Mitotic checkpoint serine/threonine-protein kinase BUB1) acts on AP1B1 [DIP, HPRD, PhosphoPoint; PMID 12419313]
- BUB1B (Mitotic checkpoint serine/threonine-protein kinase BUB1 beta) acts on AP1B1 [DIP, HPRD, PhosphoPoint; PMID 12419313]
- Signalling regulators without a cited paper, each acts on AP1B1: ATR [iPTMnet]
- Signalling regulators without a cited paper, each activates AP1B1: DNM2, ESR1, FOXA1, SH3GL2 [Wang]
- AR (Androgen receptor) regulates transcription of AP1B1 [HTRIdb; PMID 20610535]
- ESR1 (Estrogen receptor) regulates transcription of AP1B1 [HTRIdb, PAZAR, ReMap, DoRothEA confidence B; PMID 18414489]
- Binding partners, no direction known: AP1G1 [HINT, HPRD, Wang; PMID 33961781, 9733768, 11409905]; AP1G2 [HINT, HuRI; PMID 33961781]; AP1S3 [HINT, Lit-BM-17; PMID 23415225, 30053425, 33961781]; AP2M1 [HINT, Lit-BM-17; PMID 33961781, 7593184, 19380743, 24189400, 26186194]; ARF1 [HINT, HPRD, Lit-BM-17; PMID 11926829, 23415225, 30053425, 36261523, 36269825]; CFTR [HINT, SPIKE; PMID 17110338, 26618866, 17145710]; KIF13A [HINT, HPRD, HuRI, Lit-BM-17; PMID 11106728]; SYP [CA1, Cui2007, Wang; PMID 12498786]

Intercellular roles and location: intracellular
NetPath pathways: Fibroblast growth factor-1 (FGF1)